Published model iRS1597: monoterpene biosynthesis
Organism: Arabidopsis thaliana
1 reaction and 1 gene.
The model file names no subsystems; reactions are grouped by the subsystem or pathway that their identifiers have in BiGG, VMH, KEGG or MetaCyc, so a group may be only a fragment of its pathway.

1. geranyl-diphosphate diphosphate-lyase (cyclizing,
   Diphosphate + Terpinolene ⇌ Geranyl diphosphate  (cytoplasm)
   Genes: TPS-CIN [AT3G25820]